IFNW1
Type: protein
Organism: Homo sapiens
Identifier: P05000
Protein name: Interferon omega-1

Targets:
- IFNW1 up-regulates the activity of IFNAR (complex) by binding. PMID 11278538
- IFNW1 up-regulates IFNAR1 by binding. PMID 11278538
- IFNW1 up-regulates IFNAR2 by binding. PMID 11278538